MNXR105854: Y+LAT2 Utilized transport

Reaction: Na(+) [side 1] + L-arginine [side 2] + L-phenylalanine [side 1] = Na(+) [side 2] + L-arginine [side 1] + L-phenylalanine [side 2]
Mass and charge balanced. Transport between compartments.
Compounds:
- Na(+) (MNXM27; chebi:29101), Na, charge 1, SMILES [Na+]
- L-arginine (MNXM739527; chebi:32682), C6H15N4O2, charge 1, SMILES NC(=[NH2+])NCCC[C@H]([NH3+])C(=O)[O-]
- L-phenylalanine (MNXM741664; chebi:58095), C9H11NO2, charge 0, SMILES [NH3+][C@@H](CC1=CC=CC=C1)C(=O)[O-]

The same reaction in each source database:
- BiGG r1943 (Y+LAT2 Utilized transport): Sodium [cytosol] + L-Phenylalanine [cytosol] + L-Arginine [extracellular] = L-Arginine [cytosol] + Sodium [extracellular] + L-Phenylalanine [extracellular]
- VMH r1943: Sodium [extracellular] + L-arginine [cytosol] + L-phenylalanine [extracellular] => Sodium [cytosol] + L-arginine [extracellular] + L-phenylalanine [cytosol]
